Viridiplantae: enzymatic reactions outside pathways, EC 2.10

Source: PlantCyc

Reactions:
- adenylyl-molybdopterin + molybdate + H+ <=> MoO2-molybdopterin cofactor + AMP + H2O (EC 2.10.1.1; RXN-8348)
   enzyme: molybdopterin molybdotransferase [Chlamydomonas reinhardtii], encoded by Cre06.g282150; evidence: PMID 17932292, 17416894. Note: molybdopterin biosynthesis protein. Homolog to E-domain of molybdopterin biosynthesis CNX1 protein (Involved in molybdenum cofactor biosynthesis. May play a role in molybdenum transfer to molybdopterin); homologous to Arabidopsis thaliana Cnx1G MapMan: 18.1 Co-factor and vitamine metabolism.molybdenum cofactor
   enzyme: molybdopterin hydrolase [Arabidopsis thaliana], encoded by cnx1 (AT5G20990); evidence: PMID 8528286, 16669776, 11148290, 16367968, 9990024, 1587808. Note: The insertion of molybdenum (Mo) into molybdopterin (MPT) generating the dioxyo form of molybdenum cofactor (moco) is catalyzed in plants by the two-domain protein Cnx1 [PMID 8528286]. The C-terminus of the enzyme (Cnx1G) first binds molybdopterin and forms the adenylated intermediate (MPT-AMP). Molybdopterin-AMP serves as matrix for the insertion of Mo catalyzed by the N-terminus of the enzyme (Cnx1E). This multifunctional enzyme in plants is homologues to the mammalian gephyrin [PMID 9990024] and two monofunctional proteins in E. coli (MoeA, MogA) catalyzing the same step(s) in moco biosynthesis in those organisms.
   enzyme: molybdopterin molybdotransferase [Zea mays], encoded by vp10; evidence: PMID 16367968
   enzyme: molybdopterin hydrolase [Chlamydomonas reinhardtii], encoded by CNX1B (CHLREDRAFT_113296); evidence: PMID 17932292, 17416894. Note: molybdopterin biosynthesis enzyme; related to C terminal region of Molybdopterin biosynthesis CNX1 protein (Molybdenum cofactor biosynthesis enzyme CNX1); Homologous to Arabidopsis thaliana Cnx1E MapMan: 18.1.1 Co-factor and vitamine metabolism.molybdenum cofactor.gephyrin
